# Dermatan 6'-sulfate
KEGG compound C15558

[Properties]
  Formula: (C14H21NO14S)n

[Reactions]
  3'-Phosphoadenylyl sulfate + Dermatan <=> Adenosine 3',5'-bisphosphate + Dermatan 6'-sulfate (R07288, EC 2.8.2.17)

[Cross-references]
  PubChem: 17396550
  ChEBI: 55485
